Electron transfer flavoprotein subunit beta (gene ETFB, UniProt P38117, HMDBP02020, locus 19q13.3); also called Beta-ETF

Organism: Homo sapiens
Location: Mitochondrion matrix
General function: Involved in electron carrier activity
Specific function: The electron transfer flavoprotein serves as a specific electron acceptor for several dehydrogenases, including five acyl- CoA dehydrogenases, glutaryl-CoA and sarcosine dehydrogenase. It transfers the electrons to the main mitochondrial respiratory chain via ETF-ubiquinone oxidoreductase (ETF dehydrogenase)
Domains: ETF (PF01012)

Associated metabolites:
FAD

Gene Ontology:
Function: electron carrier activity

References:
PMID 14702039, PMID 15489334, PMID 15498874, PMID 8962055, PMID 10356313, PMID 8504797, PMID 12815589, PMID 7912128